arachidic acid
Mus musculus, Comparative Toxicogenomics Database, MeSH C094477

Interactions in context:
- [NR1I2 protein affects the susceptibility to Pregnenolone Carbonitrile] which affects the abundance of arachidic acid (PMID 38971454)

Effects on cell and tissue processes:
- [[Palm Oil analog co-treated with 3,4,5,3',4'-pentachlorobiphenyl] affects fatty acid metabolic process] which results in decreased abundance of arachidic acid, in Liver (PMID 39197524)
- [[Palm Oil co-treated with 3,4,5,3',4'-pentachlorobiphenyl] affects fatty acid metabolic process] which results in decreased abundance of arachidic acid, in Liver (PMID 39197524)
- [[Benzo(a)pyrene co-treated with 4-(N-methyl-N-nitrosamino)-1-(3-pyridyl)-1-butanone] affects metabolic process] which affects the abundance of arachidic acid, in Feces (PMID 33939976)
